Reaction: H2O2 + 3,4-Dihydroxybenzoate <-> 2 H2O + Oxidized donor (SABIO-RK)

Phanerochaete chrysosporium: lignin peroxidase (EC 1.11.1.14).
  - H2O2 + 3,4-Dihydroxybenzoate => H2O + Oxidized donor; rate law Michaelis-Menten; pH 3.5; concentration(H2O2) 0.0003 M, concentration(3,4-Dihydroxybenzoate) 0 to 0.002 M, kcat 25 ± 3 s^-1, concentration(unknown compound) 2e-07 M, Km(3,4-Dihydroxybenzoate) 0.00044 ± 0.00013 M